Reaction: 4-amino-2-methyl-5-(diphosphooxymethyl)pyrimidine + 2-[(2R,5Z)-2-carboxy-4-methylthiazol-5(2H)-ylidene]ethyl phosphate + 2 H(+) = diphosphate + CO2 + thiamine phosphate
Mass and charge balanced.
Compounds:
- 4-amino-2-methyl-5-(diphosphooxymethyl)pyrimidine (MNXM1101289; chebi:57841), C6H8N3O7P2, charge -3, SMILES CC1=NC(N)=C(COP(=O)([O-])OP(=O)([O-])[O-])C=N1
- 2-[(2R,5Z)-2-carboxy-4-methylthiazol-5(2H)-ylidene]ethyl phosphate (MNXM1368924; metacycM:CPD-13575), C7H7NO6PS, charge -3, SMILES CC1=N[C@@H](C(=O)[O-])S/C1=C/COP(=O)([O-])[O-]
- H(+) (MNXM1; mnx:PROTON), H, charge 1, SMILES [H+]
- diphosphate (MNXM11; chebi:33019), HO7P2, charge -3, SMILES [H]OP(=O)([O-])OP(=O)([O-])[O-]
- CO2 (MNXM13; chebi:16526), CO2, charge 0, SMILES O=C=O
- thiamine phosphate (MNXM662; chebi:37575), C12H16N4O4PS, charge -1, SMILES CC1=NC(N)=C(C[N+]2=CSC(CCOP(=O)([O-])[O-])=C2C)C=N1

The same reaction in each source database:
- MetaCyc: 2-[(2R,5Z)-2-carboxy-4-methylthiazol-5(2H)-ylidene]ethyl phosphate + 4-amino-2-methyl-5-(diphosphooxymethyl)pyrimidine + 2 H+ => thiamine phosphate + CO2 + diphosphate

Names: thiamin phosphate synthase; thiamine phosphate synthase
EC numbers: 2.5.1.3 (thiamine phosphate synthase)
Source identifiers: MetaCyc RXN-12611
MetaNetX MNXR196429
